Text mining of the figure suggests these Homo sapiens genes: FUS, QKI, FGF18, TAF15, ZFP36, SOX9, ZFP36L1, YTHDF1, NUCLEOLIN, GNL3, BCL2, TLR4
Text mining of the figure suggests these Mus musculus genes: Fus, Qki, Fgf18, Taf15, Zfp36, Sox9, Zfp36l1, Ythdf1, Nucleolin, Gnl3, Bcl2, Tlr4

Caption: Function of RNA-binding proteins in regulating main signaling pathway in osteoarthritis. (A) regulation in extracellular matrix degradation of chondrocytes; (B) regulation in chondrocyte differentiation; (C) regulation in cell apoptosis, proliferation and ferroptosis; (D) regulation in inflammatory response and angiogenesis.
Paper: RNA binding proteins in osteoarthritis. Qian Yi, et al. Front Cell Dev Biol. 2022;10:954376. PMC9393224, F3
Pathway figure: RNA binding proteins in osteoarthritis
